Ankrah2021 - Genome scale metabolic model of Drosophila gut microbe Lactobacillus plantarum (BioModels MODEL2002040006): biomass component
Organism: Lactiplantibacillus plantarum
3 reactions and 110 genes.

reaction | equation | compartment | EC | gene rule | PMID
DNAS_LPL | 1.37 ATP + 0.28 dATP + 0.22 dCTP + 0.22 dGTP + 0.28 dTTP + 1.37 H2O → 0.01 DNA, LPL specific + 1.37 ADP + 1.37 H+ + 1.37 Phosphate + Diphosphate | cytoplasm | - | LpDm1_1925 and LpDm1_2699 and LpDm1_2691 and LpDm1_1735 and (LpDm1_0273 or LpDm1_0149) and LpDm1_0821 and (LpDm1_3011 or LpDm1_0334) and LpDm1_3003 and LpDm1_1736 and LpDm1_2891 and LpDm1_2657 and LpDm1_3009 and LpDm1_2666 and LpDm1_3008 and LpDm1_2656 and LpDm1_0215 and LpDm1_0394 and LpDm1_0815 and LpDm1_2875 and LpDm1_2698 and LpDm1_3004 | -
RNAS_LPL | 0.66 ATP + 0.2 CTP + 0.32 GTP + 0.4 H2O + 0.22 UTP → 0.01 RNA, LPL specific + 0.4 ADP + 0.4 H+ + 0.4 Phosphate + Diphosphate | cytoplasm | - | LpDm1_1192 and LpDm1_0214 and LpDm1_2671 and LpDm1_3054 and LpDm1_3055 and LpDm1_0271 and LpDm1_1193 and LpDm1_2876 and LpDm1_3001 and LpDm1_1160 and LpDm1_2868 | -
PROTS_LPL_v6.0 | 0.125 L-Alanyl-tRNA(Ala) + 0.04 L-Arginyl-tRNA(Arg) + 0.06 L-Asparaginyl-tRNA(Asn) + 0.06 L-Aspartyl-tRNA(Asp) + 0.306 ATP + 0.011 L-Cysteinyl-tRNA(Cys) + 0.083 L-Glutaminyl-tRNA(Gln) + 0.023 L-Glutamyl-tRNA(Glu) + 0.084 Glycyl-tRNA(Gly) + 2 GTP + 2.306 H2O + 0.017 L-Histidyl-tRNA(His) + 0.043 L-Isoleucyl-tRNA(Ile) + 0.078 L-Leucyl-tRNA(Leu) + 0.066 L-Lysine-tRNA (Lys) + 0.022 L-Methionyl-tRNA (Met) + 0.034 L-Phenylalanyl-tRNA(Phe) + 0.04 L-Prolyl-tRNA(Pro) + 0.056 L-Seryl-tRNA(Ser) + 0.064 L-Threonyl-tRNA(Thr) + 0.006 L-Tryptophanyl-tRNA(Trp) + 0.028 L-Tyrosyl-tRNA(Tyr) + 0.06 L-Valyl-tRNA(Val) → 0.001 L. plantarum-specific protein composition for biomass version 6.0 + 0.306 ADP + 2 GDP + 3.306 H+ + 2.306 Phosphate + 0.125 tRNA(Ala) + 0.04 tRNA(Arg) + 0.06 tRNA(Asn) + 0.06 tRNA(Asp) + 0.011 tRNA(Cys) + 0.106 tRNA (Glu) + 0.084 tRNA(Gly) + 0.017 tRNA(His) + 0.043 tRNA(Ile) + 0.078 tRNA(Leu) + 0.066 tRNA(Lys) + 0.022 tRNA(Met) + 0.034 tRNA(Phe) + 0.04 tRNA(Pro) + 0.056 tRNA(Ser) + 0.064 tRNA(Thr) + 0.006 tRNA(Trp) + 0.028 tRNA(Tyr) + 0.06 tRNA(Val) | cytoplasm | - | LpDm1_1171 and LpDm1_0119 and LpDm1_1190 and LpDm1_1178 and LpDm1_2317 and LpDm1_3014 and (LpDm1_1558 or LpDm1_2780) and LpDm1_1184 and LpDm1_1173 and LpDm1_1189 and LpDm1_1738 and LpDm1_1147 and LpDm1_1170 and LpDm1_1183 and (LpDm1_0441 or LpDm1_0754) and LpDm1_1922 and LpDm1_0392 and LpDm1_1460 and LpDm1_1175 and LpDm1_1740 and LpDm1_0474 and LpDm1_2911 and LpDm1_1162 and LpDm1_1185 and LpDm1_1159 and LpDm1_1186 and LpDm1_1146 and LpDm1_1179 and LpDm1_0050 and LpDm1_1176 and LpDm1_0833 and LpDm1_3126 and LpDm1_0231 and LpDm1_0104 and LpDm1_1486 and LpDm1_1169 and LpDm1_2913 and LpDm1_2867 and LpDm1_1739 and LpDm1_2882 and LpDm1_1168 and LpDm1_0831 and LpDm1_0393 and LpDm1_0232 and LpDm1_1167 and LpDm1_1180 and LpDm1_2890 and LpDm1_1161 and LpDm1_1924 and LpDm1_3002 and LpDm1_1174 and LpDm1_1181 and LpDm1_1182 and LpDm1_3010 and LpDm1_0706 and LpDm1_3012 and LpDm1_0762 and LpDm1_1177 and LpDm1_0482 and LpDm1_0217 and LpDm1_0282 and LpDm1_0462 and LpDm1_0843 and LpDm1_2871 and LpDm1_1166 and LpDm1_0216 and LpDm1_1921 and LpDm1_0725 and LpDm1_0224 and LpDm1_0844 and LpDm1_0832 and LpDm1_0120 and LpDm1_3121 and LpDm1_0838 | -

Genes: LpDm1_1925, LpDm1_2699, LpDm1_2691, LpDm1_1735, LpDm1_0273, LpDm1_0149, LpDm1_0821, LpDm1_3011, LpDm1_0334, LpDm1_3003, LpDm1_1736, LpDm1_2891, LpDm1_2657, LpDm1_3009, LpDm1_2666, LpDm1_3008, LpDm1_2656, LpDm1_0215, LpDm1_0394, LpDm1_0815, LpDm1_2875, LpDm1_2698, LpDm1_3004, LpDm1_1192, LpDm1_0214, LpDm1_2671, LpDm1_3054, LpDm1_3055, LpDm1_0271, LpDm1_1193, LpDm1_2876, LpDm1_3001, LpDm1_1160, LpDm1_2868, LpDm1_1171, LpDm1_0119, LpDm1_1190, LpDm1_1178, LpDm1_2317, LpDm1_3014, LpDm1_1558, LpDm1_2780, LpDm1_1184, LpDm1_1173, LpDm1_1189, LpDm1_1738, LpDm1_1147, LpDm1_1170, LpDm1_1183, LpDm1_0441, LpDm1_0754, LpDm1_1922, LpDm1_0392, LpDm1_1460, LpDm1_1175, LpDm1_1740, LpDm1_0474, LpDm1_2911, LpDm1_1162, LpDm1_1185, LpDm1_1159, LpDm1_1186, LpDm1_1146, LpDm1_1179, LpDm1_0050, LpDm1_1176, LpDm1_0833, LpDm1_3126, LpDm1_0231, LpDm1_0104, LpDm1_1486, LpDm1_1169, LpDm1_2913, LpDm1_2867, LpDm1_1739, LpDm1_2882, LpDm1_1168, LpDm1_0831, LpDm1_0393, LpDm1_0232, LpDm1_1167, LpDm1_1180, LpDm1_2890, LpDm1_1161, LpDm1_1924, LpDm1_3002, LpDm1_1174, LpDm1_1181, LpDm1_1182, LpDm1_3010, LpDm1_0706, LpDm1_3012, LpDm1_0762, LpDm1_1177, LpDm1_0482, LpDm1_0217, LpDm1_0282, LpDm1_0462, LpDm1_0843, LpDm1_2871, LpDm1_1166, LpDm1_0216, LpDm1_1921, LpDm1_0725, LpDm1_0224, LpDm1_0844, LpDm1_0832, LpDm1_0120, LpDm1_3121, LpDm1_0838